A KEGG ortholog group

Functional classification
KEGG Orthology (KO) > Brite Hierarchies > Protein families: signaling and cellular processes > Transporters
Transporters > Other transporters > Pores ion channels

Name of this ortholog: vitamin B12 transporter
KEGG ortholog K16092
Symbol: btuB

Genes in model organisms
Escherichia coli K-12 MG1655: btuB
Pseudomonas aeruginosa PAO1: PA1271

Cross-references
COG: COG4206
GO: 0015235
TC: 1.B.14.3

References
Noinaj N et al. TonB-dependent transporters: regulation, structure, and function. Annu Rev Microbiol 64:43-60 (2010) doi:10.1146/annurev.micro.112408.134247
Krewulak KD and Vogel HJ. Structural biology of bacterial iron uptake. Biochim Biophys Acta 1778:1781-804 (2008) doi:10.1016/j.bbamem.2007.07.026
Cadieux N and Kadner RJ. Site-directed disulfide bonding reveals an interaction site between energy-coupling protein TonB and BtuB, the outer membrane cobalamin transporter. Proc Natl Acad Sci U S A 96:10673-8 (1999) doi:10.1073/pnas.96.19.10673
